Target: LYPD5
Organism: Homo sapiens
Identifier: Q6UWN5
Protein name: Ly6/PLAUR domain-containing protein 5

Regulation collected from pathway and interaction resources:
1. FOXP3 (Forkhead box protein P3) regulates transcription of LYPD5 [HTRIdb; PMID 20554955]

Intercellular roles and location: cell surface, ecm, extracellular, intracellular, plasma membrane, transmembrane, transmembrane predicted